Naphazoline (INN)
KEGG drug D08253

Properties:
Formula: C14H14N2
Exact mass: 210.1157
Mol weight: 210.27

Efficacy:
Vasoconstrictor, alpha1-Adrenergic receptor agonist

Targets:
ADRA1

Pathways of the targets:
Neuroactive ligand-receptor interaction (hsa04080)
Vascular smooth muscle contraction (hsa04270)

Class:
Cardiovascular agent
DG01456  Adrenergic receptor agonist
DG01450  alpha-Adrenergic receptor agonist
DG01448  alpha1-Adrenergic receptor agonist

Classification:
Anatomical Therapeutic Chemical (ATC) classification > R RESPIRATORY SYSTEM > R01 NASAL PREPARATIONS > R01A DECONGESTANTS AND OTHER NASAL PREPARATIONS FOR TOPICAL USE > R01AA Sympathomimetics, plain > R01AA08 Naphazoline
Anatomical Therapeutic Chemical (ATC) classification > R RESPIRATORY SYSTEM > R01 NASAL PREPARATIONS > R01A DECONGESTANTS AND OTHER NASAL PREPARATIONS FOR TOPICAL USE > R01AB Sympathomimetics, combinations excl. corticosteroids > R01AB02 Naphazoline
Anatomical Therapeutic Chemical (ATC) classification > S SENSORY ORGANS > S01 OPHTHALMOLOGICALS > S01G DECONGESTANTS AND ANTIALLERGICS > S01GA Sympathomimetics used as decongestants > S01GA01 Naphazoline
Risk category of Japanese OTC drugs > Second-class OTC drugs > Inorganic and organic chemicals > Naphazoline
Drug groups > Cardiovascular agent > DG01456  Adrenergic receptor agonist > DG01450  alpha-Adrenergic receptor agonist > DG01448  alpha1-Adrenergic receptor agonist > DG01032  Naphazoline
Target-based classification of drugs > G Protein-coupled receptors > Rhodopsin family > Adrenaline > ADRA1

Comment:
Imidazoline derivative
ATC code: R01AA08 R01AB02 S01GA01
Chemical structure group: DG01032
Product (DG01032): D01021<JP>

Cross-references:
CAS: 835-31-4
PubChem: 96024941
LigandBox: D08253
NIKKAJI: J7.133A
